Organism: Desulfohalobium retbaense DSM 5692
Source: RegPrecise 3
Regulator type: Transcription factor
Size: 2 genes in 1 operons
Method: comparative genomics reconstruction; positions are relative to the first gene's start codon

Regulated operons:
- cooS-cooC. Site: TGTCAGCCAGCTGACA at -92 (score 6). Genes: cooS (Dret_1234): Carbon monoxide dehydrogenase CooS subunit (EC 1.2.99.2); cooC (Dret_1235): CO dehydrogenase accessory protein CooC (nickel insertion).

Regulon: CooA regulon
Biological process: Carbon monoxide utilization
Regulator family: CRP
Regulator locus tag: Dret_1233
Regulog: CooA - Desulfovibrionales
